EC 2.1.1.B127: resveratrol 4'-O-methyltransferase (BRENDA)
Synonyms: AcOMT1, resveratrol 4'-O-methyltransferase, resveratrol-specific OMT
MetaCyc pathways: ponciretin biosynthesis

Protein in Acorus calamus: OMT1 (A0A5A4PXL6) [Koeduka 2019]
Natural substrates and products in Acorus calamus: 2 S-adenosyl-L-methionine + trans-resveratrol -> 2 S-adenosyl-L-homocysteine + pterostilbene [Koeduka 2019]
Substrates and products in Acorus calamus: recombinant AcOMT1 shows high 4'-O-methylation activity toward resveratrol and its derivative, isorhapontigenin. The reaction product enzymatically formed from resveratrol by AcOMT1 is determined and confirmed as 4'-O-methylresveratrol. Substrate specificity, overview. Activity of AcOMT1 is the greatest toward isorhapontigenin, followed by resveratrol. Recombinant AcOMT1 exhibits lower activity toward other resveratrol derivatives, piceatannol, oxyresveratrol, and pinostilbene (with 9-24% of the activity observed with resveratrol), and no activity toward pterostilbene or pinosylvin. AcOMT1 shows high 4'-O-methylation activity toward stilbenes with non-methylated phloroglucinol rings. the enzyme shows very low activity with isoeugenol, chavicol, eugenol, 4-coumaric acid, and caffeic acid (below 5% of the activity with resveratrol). Reaction products are analyzed using GC-MS [Koeduka 2019]; S-adenosyl-L-methionine + cyclohexanol -> S-adenosyl-L-homocysteine + 4-methoxycyclohexanol (moderate activity) [Koeduka 2019]; S-adenosyl-L-methionine + isorhapontigenin -> S-adenosyl-L-homocysteine + 4'-O-methylisorhapontigenin (i.e. 5-[(E)-2-(4-hydroxy-3-methoxyphenyl)ethenyl]benzene-1,3-diol, best substrate) [Koeduka 2019]; S-adenosyl-L-methionine + naringenin -> S-adenosyl-L-homocysteine + 4'-O-methylnaringenin (moderate activity) [Koeduka 2019]; S-adenosyl-L-methionine + oxyresveratrol -> S-adenosyl-L-homocysteine + 4'-O-methyloxyresveratrol (i.e. 4-[(E)-2-(3,5-dihydroxyphenyl)ethenyl]benzene-1,3-diol, low activity) [Koeduka 2019]; S-adenosyl-L-methionine + piceatannol -> S-adenosyl-L-homocysteine + 4'-O-methylpiceatannol (i.e. 4-[(E)-2-(3,5-dihydroxyphenyl)ethenyl]benzene-1,2-diol, moderate activity) [Koeduka 2019]; S-adenosyl-L-methionine + pinostilbene -> S-adenosyl-L-homocysteine + 4'-O-methylpinostilbene (i.e. 3-[(E)-2-(4-hydroxyphenyl)ethenyl]-5-methoxyphenol, low activity) [Koeduka 2019]; S-adenosyl-L-methionine + resveratrol -> S-adenosyl-L-homocysteine + 4'-O-methylresveratrol (i.e. 5-[(E)-2-(4-hydroxyphenyl)ethenyl]benzene-1,3-diol, high activity) [Koeduka 2019]
Cofactors in Acorus calamus: S-adenosyl-L-methionine [Koeduka 2019]
Metals and ions in Acorus calamus: enzyme AcOMT1 does not show Mg2+ ion requirement unlike plant class I members [Koeduka 2019]
KM in Acorus calamus: 0.0018 mM for resveratrol (recombinant enzyme, pH 7.0, 30°C) [Koeduka 2019]; 0.0042 mM for isorhapontigenin (recombinant enzyme, pH 7.0, 30°C) [Koeduka 2019]
Function in Acorus calamus: evolution (AcOMT1 is closely related to plant class II OMTs, which can catalyze the methylation of phenolic compounds independently of divalent cations, and fall into distinct clades to caffeoyl-CoA 3-O-methyltransferase (CCoAOMT) belonging to plant class I OMTs) [Koeduka 2019]; physiological function (the enzyme from Acorus calamus acts as an O-methyltransferase catalyzing 4-O-methylation of resveratrol) [Koeduka 2019]
Source tissue in Acorus calamus: leaf [Koeduka 2019]; tissue-specific expression of AcOMT1, expression analysis, AcOMT1 transcripts primarily accumulate in the roots and leaves [Koeduka 2019]; rhizome [Koeduka 2019]; root [Koeduka 2019]
Subunits in Acorus calamus: x * 38000, recombinant His9-tagged enzyme, SDS-PAGE [Koeduka 2019]
pH optimum in Acorus calamus: 7 [Koeduka 2019]
Temperature optimum in Acorus calamus: 30 °C (assay at) [Koeduka 2019]
Cloning in Acorus calamus: gene AcOMT1, DNA and amino acid sequence determination and analysis, sequence comparison and phylogenetic analysis, semi-quantitative RT-PCR enzyme expression analysis, recombinant expression of N-terminal His9-tagged enzyme in Escherichia coli strain Rosetta 2(DE3) pLysS [Koeduka 2019]
Names used in Acorus calamus: AcOMT1 [Koeduka 2019]; resveratrol 4'-O-methyltransferase [Koeduka 2019]; resveratrol-specific OMT [Koeduka 2019]

References:
[Koeduka 2019] Koeduka, T.; Hatada, M.; Suzuki, H.; Suzuki, S.; Matsui, K. Molecular cloning and functional characterization of an O-methyltransferase catalyzing 4-O-methylation of resveratrol in Acorus calamus (2019), J. Biosci. Bioeng., 127, 539-543 .